Relations of Homo sapiens RPS11 in Comparative Toxicogenomics Database, through Pathway Commons
This database curates links between chemicals and genes. Its gene-to-gene pairs are inferred by rule, often only because both genes are linked to the same chemical, so the cited papers may not show a direct effect.

RPS11 has its expression controlled by FGF2 [PMID 37664457].
RPS11 has its state changed by AQP7 [PMID 11972053, 32406909]; AQP9 [PMID 11972053, 19341753, 32406909]; AS3MT [PMID 28537708, 32406909]; CTSL [PMID 23968587, 32406909]; GSTO1 [PMID 16930657, 32406909]; PNP [PMID 12928150, 19248796, 32406909]; SLCO1B1 [PMID 16479312, 32406909].
RPS11 is affected by 2,2',4,4'-Tetrabromodiphenyl ether [PMID 31675489]; 2,4,6-tribromophenol [PMID 31675489]; 2,4-dibromophenyl 2,4,6-tribromophenyl ether [PMID 31675489]; 3,3',5,5'-tetrabromobisphenol A [PMID 31675489]; 4,4'-sulfonyldiphenol [PMID 34186270]; Bisphenol B [PMID 34186270]; Delta(9)-tetrahydrocannabinol [PMID 29691375]; FR900359 [PMID 37730182]; aflatoxin B1 [PMID 30157460]; all-trans-retinoic acid [PMID 21934132]; aristolochic acid A [PMID 33212167]; arsenite(3-) [PMID 32406909]; benzo[a]pyrene [PMID 20498004]; benzo[a]pyrene diol epoxide I [PMID 19150397, 20018196]; bisphenol A [PMID 31675489, 34186270, 37567409]; bisphenol F [PMID 34186270]; bortezomib [PMID 20977926]; caffeine [PMID 31195006]; chloropicrin [PMID 26352163]; clozapine [PMID 34122009]; cobalt dichloride [PMID 19376846]; crocidolite asbestos [PMID 29523930]; decabromodiphenyl ether [PMID 31675489]; diuron [PMID 35967413]; genistein [PMID 15256057].
RPS11 is affected by hydralazine [PMID 17183730]; ivermectin [PMID 32959892]; lead(0) [PMID 28903495]; methylmercury chloride [PMID 28001369]; ribonucleotide; sodium arsenite [PMID 30528433]; temozolomide [PMID 31758290]; valproic acid [PMID 17183730, 29154799].
RPS11 is in a complex with G3BP1.